# BCR (BCR activator of RhoGEF and GTPase)

Organism: Homo sapiens
Source: iPTMnet

Substrates (phosphorylation sites) (2):
- YWHAQ (tyrosine 3-monooxygenase/tryptophan 5-monooxygenase activation protein theta): S232 (HPRD); PMID 18669648, 18691976, 19415658, 19664995, 20068231, 9360956
- PCBP2 (poly(rC) binding protein 2): S173 (RLIMS-P); S189 (RLIMS-P); S272 (RLIMS-P); T213 (RLIMS-P); PMID 17475908
